Organism: Homo sapiens

Ligands in cell-cell communication lists:
HCRT (Hypocretin neuropeptide precursor): listed by Baccin 2019 (via LIANA), CellChatDB (via LIANA), CellChatDB v2, CellPhoneDB (via LIANA), CellPhoneDB v5, CellTalkDB, Cellinker (via LIANA), ConnectomeDB2025, Guide to Pharmacology (via LIANA), HPMR (via LIANA), Kirouac 2010 (via LIANA), LIANA consensus, LRdb, NicheNet v1, NicheNet v2, OmniPath ligrecextra, Pavlicev 2017, Qiao 2014, Ramilowski 2015, connectomeDB2020, iTALK; HCRT signalling; secreted signaling; KEGG: hsa04080; Signaling by Orexin; ligand-receptor; secreted ligand; literature supported; stimulation; PMID 9491897, 10498827, 14691055, 11403934, 12606634, 11250867, 12702704, 11266181, 11162621, 12208495, 18599270, 21362456, 22550093, 20002100, 18488139, 26582739, 15271651, 17115071, 11205421, 21718304
(-)-Morphine: listed by MetaLinksDB; metabolite binding; score 471
2-Arachidonyl Glycerol ether: listed by MetaLinksDB; metabolite binding; score 205
AGT (Angiotensinogen): listed by NicheNet v1; predicted
ANXA1 (Annexin A1): listed by NicheNet v1; predicted
APP (Amyloid-beta precursor protein): listed by NicheNet v1; predicted
AVP (Vasopressin-neurophysin 2-copeptin): listed by NicheNet v1; predicted
Acetaldehyde: listed by MetaLinksDB; metabolite binding; score 322
Acetylcholine: listed by MetaLinksDB; metabolite activation; score 927
Adenosine: listed by MetaLinksDB; metabolite binding; score 299
Alfentanil: listed by MetaLinksDB; metabolite binding; score 273
Amitriptyline: listed by MetaLinksDB; metabolite binding; score 286
Amoxapine: listed by MetaLinksDB; metabolite binding; score 214
Amphetamine: listed by MetaLinksDB; metabolite binding; score 367
Anandamide: listed by MetaLinksDB; metabolite binding; score 211
CCK (Cholecystokinin): listed by NicheNet v1; predicted
Carvedilol: listed by MetaLinksDB; metabolite binding; score 274
Chlorpromazine: listed by MetaLinksDB; metabolite binding; score 267
Ciprofloxacin: listed by MetaLinksDB; metabolite binding; score 282
Clenbuterol: listed by MetaLinksDB; metabolite binding; score 276
Cyclohexylamine: listed by MetaLinksDB; metabolite binding; score 307
D-Mannose: listed by MetaLinksDB; metabolite binding; score 322
Desipramine: listed by MetaLinksDB; metabolite binding; score 280
Dopamine: listed by MetaLinksDB; metabolite binding; score 361; score 366
EDN1 (Endothelin-1): listed by NicheNet v1; predicted
EDN2 (Endothelin-2): listed by NicheNet v1; predicted
EDN3 (Endothelin-3): listed by NicheNet v1; predicted
F2 (Prothrombin): listed by NicheNet v1; predicted
GAST (Gastrin): listed by NicheNet v1; predicted
GCG (Pro-glucagon): listed by NicheNet v1; predicted
GHRL (Appetite-regulating hormone): listed by NicheNet v1; predicted
GNRH1 (Progonadoliberin-1): listed by NicheNet v1; predicted
GRP (Gastrin-releasing peptide): listed by NicheNet v1; predicted
Glycine: listed by MetaLinksDB; metabolite binding; score 283
Histamine: listed by MetaLinksDB; metabolite binding; score 941; metabolite activation
KISS1 (Metastasis-suppressor KiSS-1): listed by NicheNet v1; predicted
KNG1 (Kininogen-1): listed by NicheNet v1; predicted
NMB (Neuromedin-B): listed by NicheNet v1; predicted
NMS (Neuromedin-S): listed by NicheNet v1; predicted
NMU (Neuromedin-U): listed by NicheNet v1; predicted
NPFF (Pro-FMRFamide-related neuropeptide FF): listed by NicheNet v1; predicted
NPS (Neuropeptide S): listed by NicheNet v1; predicted
NPY (Pro-neuropeptide Y): listed by NicheNet v1; predicted
NTS (Neurotensin/neuromedin N): listed by NicheNet v1; predicted
Norepinephrine: listed by MetaLinksDB; metabolite binding; score 931
Nortriptyline: listed by MetaLinksDB; metabolite binding; score 286
OXT (Oxytocin-neurophysin 1 proprotein): listed by NicheNet v1; predicted
Oxymetazoline: listed by MetaLinksDB; metabolite binding; score 270
PA(16:0/16:0): listed by MetaLinksDB; metabolite binding; score 322
PE(16:0/16:0): listed by MetaLinksDB; metabolite binding; score 322
PMCH (Pro-MCH): listed by NicheNet v1; predicted
PROK1 (Prokineticin-1): listed by NicheNet v1; predicted
PROK2 (Prokineticin-2): listed by NicheNet v1; predicted
Palmitic acid: listed by MetaLinksDB; metabolite binding; score 945; metabolite activation
Polyoxyethylene 40 monostearate: listed by MetaLinksDB; metabolite binding; score 287
Prazosin: listed by MetaLinksDB; metabolite binding; score 419
Prostaglandin E1: listed by MetaLinksDB; metabolite binding; score 271
Prostaglandin E2: listed by MetaLinksDB; metabolite binding; score 928
QRFP (Orexigenic neuropeptide QRFP): listed by NicheNet v1; predicted
Retinal: listed by MetaLinksDB; metabolite binding; score 322
SAA1 (Serum amyloid A-1 protein): listed by NicheNet v1; predicted
Serotonin: listed by MetaLinksDB; metabolite binding; score 928
TAC1 (Protachykinin-1): listed by NicheNet v1; predicted
TAC3 (Tachykinin-3): listed by NicheNet v1; predicted
TRH (Pro-thyrotropin-releasing hormone): listed by NicheNet v1; predicted
Tamsulosin: listed by MetaLinksDB; metabolite binding; score 325
Thioproperazine: listed by MetaLinksDB; metabolite binding; score 275
Thromboxane A2: listed by MetaLinksDB; metabolite inhibition; score 921
Thymidine: listed by MetaLinksDB; metabolite binding; score 205
Trazodone: listed by MetaLinksDB; metabolite binding; score 284
Trehalose: listed by MetaLinksDB; metabolite binding; score 322
UTS2 (Urotensin-2): listed by NicheNet v1; predicted
UTS2B (Urotensin-2B): listed by NicheNet v1; predicted
Uridine 5'-diphosphate: listed by MetaLinksDB; metabolite binding; score 917
Valsartan: listed by MetaLinksDB; metabolite binding; score 417; metabolite activation
XCL1 (Lymphotactin): listed by NicheNet v1; predicted
XCL2 (Cytokine SCM-1 beta): listed by NicheNet v1; predicted
beta-Ionone: listed by MetaLinksDB; metabolite binding; score 322

Receptor: HCRTR1
Protein name: Orexin/Hypocretin receptor type 1